cct3 (ZFIN:ZDB-GENE-020419-5)
Organism: Danio rerio
Type: Gene Ontology causal activity model

Annotated activities:
- cct3 acts causally upstream of or within negative regulation of retinal cell programmed cell death [mutant phenotype: PMID 15056614]
- cct3 acts causally upstream of or within embryonic eye morphogenesis [mutant phenotype: PMID 15056614]